MNXR111811: R08256

Reaction: APC (MNXM10722) = irinotecan (MNXM4621)
Not balanced or not checked.
Compounds:
- APC (MNXM10722; chebi:80551), C33H38N4O8, charge 0, SMILES CCC1=C2CN3C(=O)C4=C(C=C3C2=NC2=CC=C(OC(=O)N3CCC(NCCCCC(=O)O)CC3)C=C21)[C@@](O)(CC)C(=O)OC4
- irinotecan (MNXM4621; chebi:80630), C33H38N4O6, charge 0, SMILES CCC1=C2CN3C(=O)C4=C(C=C3C2=NC2=CC=C(OC(=O)N3CCC(N5CCCCC5)CC3)C=C21)[C@@](O)(CC)C(=O)OC4
EC numbers: 1.14.14.-; 1.14.14.1 (unspecific monooxygenase)

The same reaction in each source database:
- KEGG R08256: Irinotecan <=> APC
- ModelSEED rxn11784 (R08256): Irinotecan = APC
